MNXR183814: reaction in the MetaNetX namespace

Reaction: diphosphate (MNXM11) + 2 H(+) (MNXM1) + AMP (MNXM728294) + [a protein chain elongation factor EF-P]-N-(beta-L-lysyl)-L-lysine34 (MNXM97438) = D-beta-lysine (MNXM13753) + BCCP-monomers (MNXM16230) + ATP (MNXM3)
Mass and charge balanced.
Compounds:
- diphosphate (MNXM11; chebi:33019), HO7P2, charge -3, SMILES [H]OP(=O)([O-])OP(=O)([O-])[O-]
- H(+) (MNXM1; mnx:PROTON), H, charge 1, SMILES [H+]
- AMP (MNXM728294; chebi:456215), C10H12N5O7P, charge -2, SMILES NC1=NC=NC2=C1N=CN2[C@@H]1O[C@H](COP(=O)([O-])[O-])[C@@H](O)[C@H]1O
- [a protein chain elongation factor EF-P]-N-(beta-L-lysyl)-L-lysine34 (MNXM97438; metacycM:EF-P-lysyl-lysine), C12H26N4O2*2, charge 2, SMILES [*]N[C@@H](CCCNC(=O)C[C@H]([NH3+])CCC[NH3+])CC([*])=O
- D-beta-lysine (MNXM13753; chebi:84138), C6H15N2O2, charge 1, SMILES [NH3+]CCC[C@@H]([NH3+])CC(=O)[O-]
- BCCP-monomers (MNXM16230; seedM:cpd22422), C6H14N2O*2, charge 2, SMILES [*][NH2+][C@@H](CCCC[NH3+])C([*])=O
- ATP (MNXM3; chebi:30616), C10H12N5O13P3, charge -4, SMILES NC1=NC=NC2=C1N=CN2[C@@H]1O[C@H](COP(=O)([O-])OP(=O)([O-])OP(=O)([O-])[O-])[C@@H](O)[C@H]1O

The same reaction in each source database:
- ModelSEED rxn41031: ATP + BCCP-monomers + (R)-beta-lysine = PPi + AMP + 2 H+ + EF-P-lysyl-lysine
